A lipid-related gene of Macaca mulatta (LIPID MAPS Proteome Database).

This is IP6K3, inositol hexakisphosphate kinase 3 (Macaca mulatta).